HCRT (Homo sapiens): relations recorded in Comparative Toxicogenomics Database
Gene-to-gene relations here were derived automatically, often by joining two papers through a shared chemical. They need not mean that one gene acts on the other.

HCRT is affected by Arsenic [PMID 24675094, 25304211]; CGP 52608 [PMID 28238834]; atrazine [PMID 22378314]; benzo[a]pyrene [PMID 27901495]; cadmium atom [PMID 35301059]; disodium selenite [PMID 18175754]; methotrexate [PMID 17400583]; triclosan [PMID 30510588, 34523531].
HCRT is in a complex with RORA.